Possible Homo sapiens genes, matched automatically to the figure's text: BID, BAD, PIK3CA, PIK3CG, PIK3R3, PIK3R4, PIK3CB, PIK3CD, PIK3R5, PIK3R6, AKT2, AKT3, AKT1, TP53, PRKAG2, PRKAA1, PRKAA2, PRKAB1, PRKAB2, PRKAG1, PRKAG3, BAX

Caption: Schematic representation of gingerol applications on signaling pathway in cervical cancer
Paper: Molecular and biological functions of gingerol as a natural effective therapeutic drug for cervical cancer. Parinaz Zivarpour, et al. J Ovarian Res. 2021;14:43. PMC7953815, Fig. 1
Pathway figure: Gingerol applications on signaling pathway in cervical cancer
